PIGS (phosphatidylinositol glycan anchor biosynthesis, class S)
Signalling relations curated in SPIKE. Organism: Homo sapiens.

- Member of: GPI transamidase (complex)